Pathway figure: Characterizing skeletal muscle dysfunction in women with polycystic ovary syndrome
Paper: Characterizing skeletal muscle dysfunction in women with polycystic ovary syndrome. Tara McDonnell, et al. Ther Adv Endocrinol Metab. 2022;13:20420188221113140. PMC9297442, F2

Caption: Proposed pathway disturbances in the pathogenesis of PCOS-related skeletal muscle dysfunction. Inter-organ crosstalk highlighting liver, adipose tissue, myokines, chronic inflammation and androgen excess with likely bidirectional implications for metabolic perturbations in PCOS. Intracellular androgen receptor binding with nuclear translocation of the androgen-bound AR receptor demonstrated.AMPK, adenosine monophosphate–activated protein kinase; CHO, carbohydrate; DAG, diacylglyceride; FFA, free fatty acid, IMTG, intramyocellular triglyceride; IR, insulin resistance; LCFA, long-chain fatty acid; PGC1a, peroxisome proliferator coactivator 1a; PI(3)K, phosphatidylinositol-3-OH kinase; PKB/Akt, protein kinase B/Akt; TBC1D4, TBC1 domain family member 4, also known as Akt substrate 160 (AS160).
